Chlorophyll biosynthesis in Heliobacterium modesticaldum (strain ATCC 51547 / Ice1)

Class: Porphyrin-containing compound metabolism

Member: Glutamate-1-semialdehyde 2,1-aminomutase, gene hemL (Helmi_19050), UniProt B0TFV0, EC 5.4.3.8
  (S)-4-amino-5-oxopentanoate = 5-aminolevulinate [RHEA:14265]
  Cofactors: pyridoxal 5'-phosphate
  Location: Cytoplasm
  Evidence for the pathway: by sequence model
